MNXR180197: TR_met331_c_r

Reaction: (E)-caffeyl aldehyde [side 1] = (E)-caffeyl aldehyde [side 2]
Mass and charge balanced. Transport between compartments.
Compounds:
- (E)-caffeyl aldehyde (MNXM4498; chebi:28323), C9H8O3, charge 0, SMILES O=C/C=C/C1=CC(O)=C(O)C=C1

The same reaction in each source database:
- ModelSEED rxn32650 (TR_met331_c_r): Caffeyl aldehyde [inside] = Caffeyl aldehyde [outside]
- ModelSEED rxn32651 (TR_met331_c_m): Caffeyl aldehyde [inside] = Caffeyl aldehyde [outside]
